Automatic matches of the figure's words to Homo sapiens gene names (unchecked): NPR1, BIN2, EBF1

Caption: Plant hormone signal transduction pathways and expression patterns of key genes. Note: In the heatmap, color intensity represents the expression level of genes in the corresponding pathway, with red indicating upregulation and blue indicating downregulation. Each heatmap position corresponds to a specific gene. The color of the gene name indicates the regulation type: red for upregulation, green for downregulation, and orange for genes that show both upregulation and downregulation. One gene name corresponds to multiple IDs. The T–shaped arrow (⊥) represents negative regulation, and the arrow (→) represents positive regulation
Paper: Identification and Functional Validation of Key Regulatory Genes for Leaf Development in Moso Bamboo (Phyllostachys edulis) Based on Transcriptome Data. Zhuo Lv, et al. Plants (Basel). 2026 Jun;15(11). PMC13259442, F5
Pathway figure: Plant hormone signal transduction pathways and expression patterns of key genes
